Pathway figure: AIF-1 disrupts insulin signal pathway in 3T3-L1 adipocytes
Paper: The multifaceted role of AIF-1 in metabolic dysregulation: bridging inflammation, insulin resistance, and obesity. Jie Huang, et al. Front Endocrinol (Lausanne). 2026 Jan 30;17(NA). PMC12900754, F4

Caption: AIF-1 disrupts insulin signal pathway in 3T3-L1 adipocytes. Phosphorylating IRS-1 at Ser307, impairing insulin receptor substrate function, downregulating GLUT4 translocation through PI3K/Akt pathway inhibition, and inducing SOCS3 expression, which blocks insulin receptor tyrosine kinase activity resulted in disorder of insulin signal pathway. AIF-1, allograft inflammatory factor-1; IRS-1, insulin receptor substrate 1; GLUT4, glucose transporter 4; SOCS3, suppressor of cytokine signaling 3
